Pathway: riboflavin biosynthesis
Organism: Pelotomaculum thermopropionicum (strain DSM 13744 / JCM 10971 / SI)

Class: Cofactor biosynthesis

Sub-pathway: riboflavin from 2-hydroxy-3-oxobutyl phosphate and 5-amino-6-(D-ribitylamino)uracil
Step 1 of 2: 6,7-dimethyl-8-ribityllumazine synthase, gene ribH (PTH_1758), UniProt A5D1C7, EC 2.5.1.78
  (2S)-2-hydroxy-3-oxobutyl phosphate + 5-amino-6-(D-ribitylamino)uracil = 6,7-dimethyl-8-(1-D-ribityl)lumazine + phosphate + 2 H2O + H(+) [RHEA:26152]
  Evidence for the pathway: by sequence model
